MNXR175885: RXN-11026.c

Reaction: TRANS-D2-ENOYL-COA (MNXM683727) + H2O2 (MNXM732620) = Saturated-Fatty-Acyl-CoA (MNXM728071) + O2 (MNXM735438)
Not balanced or not checked.
Compounds:
- TRANS-D2-ENOYL-COA (MNXM683727; seedM:cpd28232), C25H35N7O17P3S*, charge -4, SMILES [*]C/C=C/C(=O)SCCNC(=O)CCNC(=O)[C@H](O)C(C)(C)COP(=O)([O-])OP(=O)([O-])OC[C@H]1O[C@@H](N2C=NC3=C(N)N=CN=C32)[C@H](O)[C@@H]1OP(=O)([O-])[O-]
- H2O2 (MNXM732620; chebi:16240), H2O2, charge 0, SMILES [H]OO[H]
- Saturated-Fatty-Acyl-CoA (MNXM728071; seedM:cpd28168), C25H37N7O17P3S*, charge -4, SMILES [*]CCCC(=O)SCCNC(=O)CCNC(=O)[C@H](O)C(C)(C)COP(=O)([O-])OP(=O)([O-])OC[C@H]1O[C@@H](N2C=NC3=C(N)N=CN=C32)[C@H](O)[C@@H]1OP(=O)([O-])[O-]
- O2 (MNXM735438; chebi:15379), O2, charge 0, SMILES O=O
EC numbers: 1.3.3.6 (acyl-CoA oxidase)

The same reaction in each source database:
- ModelSEED rxn21320 (RXN-11026.c): O2 + Saturated-Fatty-Acyl-CoA = H2O2 + TRANS-D2-ENOYL-COA
- ModelSEED rxn38323 (RXN-11026.n): O2 + Saturated-Fatty-Acyl-CoA = H2O2 + TRANS-D2-ENOYL-COA
- ModelSEED rxn38324 (RXN-11026.x): O2 + Saturated-Fatty-Acyl-CoA = H2O2 + TRANS-D2-ENOYL-COA
